Automatic matches of the figure's words to Homo sapiens gene names (unchecked): DND1, MIR372, LATS2

Caption: Speculative model for the role of the Hippo pathway in germ cell tumorigenesis and reprogramming. Lats2 may be under tight control in PGCs via Dnd1-mediated inhibition of miRNAs of the 290 family. Loss of Dnd1 in PGCs may allow these miRNAs to inhibit their targets, including Lats2. ‘Other’ represents targets of the miRNA 290 family other than Lats2. Question mark (‘?’) represents functions of Lats2 independent of the Hippo pathway effectors Yap and Taz, such as in cell cycle and mitotic stability. Loss of Lats2 de-represses Yap or Taz, which promote reprogramming to the tumorigenic pluripotent stem cell state. Checkmarks indicate cases where a gene has been implicated in germ cell tumorigenesis and/or iPS cell generation in the literature (Dnd1, mir290, Yap) or in this study (Lats2, Taz). The different role for Yap and Taz in mouse versus human cell reprogramming may be due to species- or stage-specific differences. See Discussion section for details.
Paper: Transcriptional analysis of pluripotency reveals the Hippo pathway as a barrier to reprogramming. Han Qin, et al. Hum Mol Genet. 2012 May 1;21(9):2054-2067. PMC3315209, F6
Pathway figure: Speculative model for the role of the Hippo pathway in germ cell tumorigenesis and reprogramming
